MNXR94992: 4 aminobutanal mitochondrial transport via diffusion

Reaction: 4-aminobutanal (MNXM422) [side 1] = 4-aminobutanal (MNXM422) [side 2]
Mass and charge balanced. Transport between compartments.
Compounds:
- 4-aminobutanal (MNXM422; chebi:58264), C4H10NO, charge 1, SMILES [NH3+]CCCC=O

The same reaction in each source database:
- BiGG 4ABUTNtm (4 aminobutanal mitochondrial transport via diffusion): 4-Aminobutanal [mitochondrion] = 4-Aminobutanal [cytosol]
- BiGG EX_4abutn_e (Exchange of 4-ammoniobutanal): 4-Aminobutanal [model boundary] = 4-Aminobutanal [extracellular]
- BiGG HMR_9638 (HMR 9638): 4-Aminobutanal [extracellular] = 4-Aminobutanal [cytosol]
- ModelSEED rxn09796 (4-aminobutanal mitochondrial transport via diffusion; 4-aminobutanal transport via diffusion; 4ABUTNtm): 4-Aminobutanal [inside] = 4-Aminobutanal [outside]
- ModelSEED rxn33229 (4-aminobutanal transport via diffusion; TR_met58_c_p): 4-Aminobutanal [inside] = 4-Aminobutanal [outside]
- ModelSEED rxn33234 (4-aminobutanal transport via diffusion; TR_met58_c_x): 4-Aminobutanal [inside] = 4-Aminobutanal [outside]
- VMH HMR_9638: 4-Aminobutanal [cytosol] => 4-Aminobutanal [extracellular]
